LldR regulon
Actinosynnema mirum DSM 43827, RegPrecise 3

Biological process: Lactate utilization
Effector: L-lactate
Regulator family: GntR/Others
Regulator locus tag: Amir_3039
Regulog: LldR - Frankineae/Propionibacterineae/Pseudonocardiaceae
Regulator type: Transcription factor
Size: 3 genes in 2 operons
Method: comparative genomics reconstruction; positions are relative to the first gene's start codon

Regulated operons:
Operon Amir_3039
  Site: TGTGGTCGGACCACA at 1 (score 5.9)
  Amir_3039: Lactate-responsive regulator LldR in Actinobacteria, GntR family
Operon lldE-lldF
  Site: TGTGGTCCGACCACA at -24 (score 5.9)
  lldE (Amir_3038): L-lactate dehydrogenase, Fe-S oxidoreductase subunit LldE
  lldF (Amir_3037): L-lactate dehydrogenase, Iron-sulfur cluster-binding subunit LldF
